9-hexadecanoyloxy-octadecanoate + H2O = 9-hydroxy-octadecanoate + hexadecanoate + H(+)
Rhea reaction RHEA:52052

Left side:
- 9-hexadecanoyloxy-octadecanoate [9-PAHSA(1−)]: CHEBI:83670; formula C34H65O4, charge -1; SMILES CCCCCCCCCCCCCCCC(=O)OC(CCCCCCCCC)CCCCCCCC(=O)[O-]
- H2O [water]: CHEBI:15377; formula H2O, charge 0; SMILES O
Right side:
- 9-hydroxy-octadecanoate [9-hydroxyoctadecanoate]: CHEBI:136286; formula C18H35O3, charge -1; SMILES CCCCCCCCCC(O)CCCCCCCC(=O)[O-]
- hexadecanoate: CHEBI:7896; formula C16H31O2, charge -1; SMILES CCCCCCCCCCCCCCCC(=O)[O-]
- H(+) [hydron]: CHEBI:15378; formula H, charge 1; SMILES [H+]
Reaction SMILES (left to right): CCCCCCCCCCCCCCCC(=O)OC(CCCCCCCCC)CCCCCCCC(=O)[O-].[H]O[H]>>CCCCCCCCCC(O)CCCCCCCC(=O)[O-].CCCCCCCCCCCCCCCC(=O)[O-].[H+]
Status: approved, chemically balanced.
Gene Ontology function: GO:0120573 FAHFA hydrolase activity

Enzymes curated in Swiss-Prot (10 proteins, 5 organisms):
- Homo sapiens (Human): CEL, Bile salt-activated lipase (P19835; physiological direction left-to-right; experimental; PMID:27509211); ADTRP, Androgen-dependent TFPI-regulating protein (Q96IZ2; physiological direction left-to-right; experimental; PMID:27018888); AIG1, Androgen-induced gene 1 protein (Q9NVV5; physiological direction left-to-right; experimental; PMID:27018888)
- Mus musculus (Mouse): Cel, Bile salt-activated lipase (Q64285; physiological direction left-to-right; experimental; PMID:27509211); Adtrp, Androgen-dependent TFPI-regulating protein (Q8C138; physiological direction left-to-right; by similarity); Aig1, Androgen-induced gene 1 protein (Q9D8B1; physiological direction left-to-right; by similarity)
- Bos taurus (Bovine): CEL, Bile salt-activated lipase (P30122; physiological direction left-to-right; by similarity)
- Mesocricetus auratus (Golden hamster): ADTRP, Androgen-dependent TFPI-regulating protein (Q60534; physiological direction left-to-right; by similarity)
- Rattus norvegicus (Rat): Cel, Bile salt-activated lipase (P07882; physiological direction left-to-right; by similarity); Adtrp, Androgen-dependent TFPI-regulating protein (Q5M828; physiological direction left-to-right; by similarity)

Literature: PMID:27018888, PMID:27509211
